Enzyme: styrene-oxide isomerase
EC 5.3.99.7
Class: Isomerases > Intramolecular oxidoreductases > Other intramolecular oxidoreductases
Systematic name: styrene-oxide isomerase (epoxide-cleaving)
Also called: SOI

Reaction
  styrene oxide = phenylacetaldehyde

Reactions in KEGG
  Styrene oxide <=> Phenylacetaldehyde (R02615)
  (S)-2-Phenyloxirane <=> Phenylacetaldehyde (R10697)

Substrates
  styrene oxide

Products
  phenylacetaldehyde

Pathways
  Styrene degradation (map00643)
  Metabolic pathways (map01100)
  Microbial metabolism in diverse environments (map01120)

Comment
  Highly specific.

Orthologs
  styrene-oxide isomerase (styC, K18312)

History
  EC 5.3.99.7 created 1992

References
  Hartmans S et al. Metabolism of Styrene Oxide and 2-Phenylethanol in the Styrene-Degrading Xanthobacter Strain 124X. Appl Environ Microbiol 55:2850-2855 (1989) PMID:16348047
